A KEGG ortholog group

Pathways:
Salmonella infection (map05132)

The ortholog described above: secreted effector protein SseI
KEGG ortholog K15354
Symbol: sseI, srfH

References:
Haraga A et al. Salmonellae interplay with host cells. Nat Rev Microbiol 6:53-66 (2008) PMID:18026123
Miao EA et al. Salmonella effectors translocated across the vacuolar membrane interact with the actin cytoskeleton. Mol Microbiol 48:401-15 (2003) PMID:12675800
McLaughlin LM et al. The Salmonella SPI2 effector SseI mediates long-term systemic infection by modulating host cell migration. PLoS Pathog 5:e1000671 (2009) PMID:19956712
